Pdgfb (MGI:MGI:97528)
Organism: Mus musculus
Type: Gene Ontology causal activity model

Annotated activities:
- Pdgfb has collagen binding [sequence orthology: GO_REF:0000008]
- Pdgfb acts causally upstream of or within epithelial cell proliferation involved in salivary gland morphogenesis (acts on population of epithelial cell) [mutant phenotype: PMID 18559345]
- Pdgfb acts causally upstream of or within branching involved in salivary gland morphogenesis [mutant phenotype: PMID 18559345]
- Pdgfb acts causally upstream of or within positive regulation of cell migration [genetic interaction: PMID 16456542]
- Pdgfb acts causally upstream of or within blood vessel morphogenesis [direct assay: PMID 15919073]
- Pdgfb acts causally upstream of or within positive regulation of mitotic cell cycle, embryonic [genetic interaction: PMID 18827006]
- Pdgfb acts causally upstream of or within cell projection assembly [direct assay: PMID 12176888]
- Pdgfb acts causally upstream of or within eye photoreceptor cell development [mutant phenotype: PMID 25224828]
- Pdgfb acts causally upstream of or within synapse assembly [mutant phenotype: PMID 25224828]
- Pdgfb acts causally upstream of or within retina vasculature development in camera-type eye [mutant phenotype: PMID 25224828]
- Pdgfb acts causally upstream of or within negative regulation of cell migration [genetic interaction: PMID 16644864]
- Pdgfb acts causally upstream of or within positive regulation of phosphatidylinositol 3-kinase/protein kinase B signal transduction [genetic interaction: PMID 16456542]
- Pdgfb acts causally upstream of or within substrate-dependent cell migration (results in movement of fibroblast) [direct assay: PMID 15183724]
- Pdgfb acts causally upstream of or within neuron remodeling [mutant phenotype: PMID 25224828]
- Pdgfb acts causally upstream of or within actin cytoskeleton organization [direct assay: PMID 12176888]
- Pdgfb acts causally upstream of or within actin cytoskeleton organization (occurs in fibroblast) [genetic interaction: PMID 16456542]
- Pdgfb acts causally upstream of or within glial cell development [mutant phenotype: PMID 25224828]
- Pdgfb acts causally upstream of or within retina development in camera-type eye [mutant phenotype: PMID 25224828]
- Pdgfb acts causally upstream of or within positive regulation of fibroblast growth factor receptor signaling pathway [direct assay: PMID 18559345]
- Pdgfb acts causally upstream of or within positive regulation of endothelial cell proliferation [genetic interaction: PMID 16644864]
- Pdgfb acts causally upstream of or within regulation of peptidyl-tyrosine phosphorylation [direct assay: PMID 11940581]